Organism: Xanthomonas campestris pv. campestris (strain ATCC 33913 / DSM 3586 / NCPPB 528 / LMG 568 / P 25)

Sub-pathway: D-alanine from L-alanine
Step 1 of 1: Alanine racemase, gene alr (XCC3647), UniProt Q8P4R0, EC 5.1.1.1
  L-alanine = D-alanine [RHEA:20249]
  Cofactors: pyridoxal 5'-phosphate
  Function: Catalyzes the interconversion of L-alanine and D-alanine. May also act on other amino acids.
  Evidence for the pathway: by sequence model

Pathway: D-alanine biosynthesis (amino-acid biosynthesis) in Xanthomonas campestris pv. campestris (strain ATCC 33913 / DSM 3586 / NCPPB 528 / LMG 568 / P 25).
